# PAK2
Type: protein
Organism: Homo sapiens
Identifier: Q13177
Protein name: Serine/threonine-protein kinase PAK 2

Targets:
1. PAK2 up-regulates JUN by phosphorylation at Thr89, Thr93, Thr8, Thr286, Thr2. PMID 21177766
2. PAK2 up-regulates the activity of MYL12A by phosphorylation at Ser19. PMID 10047984
3. PAK2 up-regulates the activity of PAK2 by phosphorylation at Ser19, Thr402, Ser197, Ser141, Ser55, Ser192, Ser20. PMID 10075701
4. PAK2 up-regulates PAK2 by phosphorylation at Ser141. PMID 16837009, PMID 16204230
5. PAK2 up-regulates PRL by phosphorylation at Ser207. PMID 19555049
6. PAK2 up-regulates the activity of SYK by phosphorylation. PMID 14673144
7. PAK2 down-regulates ABL1 by phosphorylation at Ser619, Ser618. PMID 18161990
8. PAK2 down-regulates CASP7 by phosphorylation at Thr173, Ser239, Ser30. PMID 21555521
9. PAK2 down-regulates the activity of MKNK1 by phosphorylation at Ser39. PMID 15234964
10. PAK2 down-regulates the activity of MYC by phosphorylation at Thr400, Thr358. PMID 14749374
11. PAK2 down-regulates the activity of MYLK by phosphorylation at Ser1760, Ser1208. PMID 10748018
12. PAK2 down-regulates NF2 by phosphorylation at Ser518. PMID 18071304
13. PAK2 down-regulates the activity of PREX2 by phosphorylation at Ser1107. PMID 26438819
14. PAK2 down-regulates the activity of SORT1 by phosphorylation at Ser793. PMID 31767632
15. PAK2 down-regulates the activity of VIM by phosphorylation at Ser26, Ser73, Ser39, Ser66. PMID 11895474
16. PAK2 acts, with unknown effect, on RPS6 by phosphorylation at Ser242, Ser236, Ser235, Ser240. PMID 1985906
17. PAK2 acts, with unknown effect, on SYN1 by phosphorylation at Ser9. PMID 12237306